Pathway figure: Schematic diagram for relevant mechanisms of CCD-18Co-induced EMT and berberine treatment
Paper: Berberine inhibits epithelial-mesenchymal transition and promotes apoptosis of tumour-associated fibroblast-induced colonic epithelial cells through regulation of TGF-β signalling. Chao Huang, et al. J Cell Commun Signal. 2020 Mar;14(1):53-66. PMC7176772, F6
Automatic matches of the figure's words to Homo sapiens gene names (unchecked): AIMP2, IRAK1, ITK, SLC22A3, TGFBR2, TGFBR1, SMAD1, SMAD4, SMAD5, SMAD6, SMAD7, SMAD9, SMAD2, SMAD3, MAPK1, MAPK3, MAPK11, MAPK12, MAPK13, MAPK14, MAPK8, MAPK9, MAPK10, CRK, GRAP2, AHSA1, POLDIP2

Caption: Schematic diagram for relevant mechanisms of CCD-18Co-induced EMT and berberine treatment. TGF-β, one of the cytokines produced by CCD-18Co myofibroblasts, binds TGF-β receptors (TβRII and TβRI) and induces EMT transformation of colon epithelial HCoEpiC cells through Smads signaling pathway (Green lines. Arrows represent activation or promotion). Berberine can inhibit the TGF-β/Smads signaling to suppress the CCD-18Co-stimulated EMT. Berberine also promotes apoptosis of HCoEpiCs through activation of p38 MAPK pathway (Yellow lines, Arrows represent activation or promotion, flat lines represent inhibition or down-regulation)
